# SMYD3
Organism: Homo sapiens
Identifier: Q9H7B4
Protein name: Histone-lysine N-methyltransferase SMYD3

Regulation collected from pathway and interaction resources:
FOXP3 (Forkhead box protein P3) regulates transcription of SMYD3 [HTRIdb; PMID 20554955]
hsa-miR-124-3p targets the mRNA of SMYD3 [miRTarBase; PMID 19843643, 22819820]
Binding partners, no direction known: HELZ [HPRD, Lit-BM-17; PMID 15235609]; HSP90AA1 [HPRD, SPIKE; PMID 15235609, 16189514]; MAP3K2 [DIP, HINT; PMID 27066749, 26929412, 35819319]; PBX2 [HPRD, SPIKE; PMID 14667819, 16189514]

Intercellular roles and location: intracellular